Or5ak25 (MGI:MGI:3030829)
GO-CAM causal activity model. Organism: Mus musculus.

Annotated activities:
- Or5ak25 acts causally upstream of or within G protein-coupled receptor signaling pathway [PMID 14611657]
- Or5ak25 acts causally upstream of or within sensory perception of smell [PMID 14611657]
- Or5ak25 has olfactory receptor activity [PMID 14611657]
Other statements:
- Or5ak25 (located in membrane) [PMID 14611657]